Organism: Bacillus cereus (strain G9842)

Member: Anhydro-N-acetylmuramic acid kinase, gene anmK (BCG9842_B2910), UniProt B7IX20, EC 2.7.1.170
  1,6-anhydro-N-acetyl-beta-muramate + ATP + H2O = N-acetyl-D-muramate 6-phosphate + ADP + H(+) [RHEA:24952]
  Function: Catalyzes the specific phosphorylation of 1,6-anhydro-N-acetylmuramic acid (anhMurNAc) with the simultaneous cleavage of the 1,6-anhydro ring, generating MurNAc-6-P. Is required for the utilization of anhMurNAc either imported from the medium or derived from its own cell wall murein, and thus plays a role in cell wall recycling.
  Evidence for the pathway: by sequence model

Pathway: 1,6-anhydro-N-acetylmuramate degradation (amino-sugar metabolism) in Bacillus cereus (strain G9842).
